Organism: Homo sapiens

Steps, following the curated links (steps without a link are placed after those that make their inputs):

Reaction 1: Formation of Okazaki fragments
After RFC initiates the assembly of the primer recognition complex, the complex of pol delta and PCNA is responsible for incorporating the additional nucleotides prior to the position of the next downstream initiator RNA primer. On the lagging strand, short discontinuous segments of DNA, called Okazaki fragments, are synthesized on RNA primers. The average length of the Okazaki fragments is 100 nucleotides. Polymerase switching is a key event that allows the processive synthesis of DNA by the pol delta and PCNA complex (Lee and Hurwitz 1990, Tsurimoto and Stillman 1991, Nethanel et al. 1992, Brown and Campbell 1993, Waga et al.1994, Bambara et al. 1997).
Equation: Processive complex => Processive complex:Okazaki fragment complex
Compartment: nucleoplasm
Catalyst: DNA Polymerase delta tetramer, DNA-directed DNA polymerase activity (EC 2.7.7.7)
Where:
  Processive complex = complex of RNA primer-DNA primer:origin duplex:PCNA, DNA Polymerase delta tetramer
  RNA primer-DNA primer:origin duplex:PCNA = complex of PCNA homotrimer, RNA primer-DNA primer:origin duplex
  PCNA homotrimer = complex of 3 PCNA
  RNA primer-DNA primer:origin duplex = complex of RNA primer:origin duplex:DNA polymerase alpha:primase complex, DNA primer
  RNA primer:origin duplex:DNA polymerase alpha:primase complex = complex of primosome, origin of replication, RNA primer
  primosome = complex of POLA2, POLA1, PRIM1:PRIM2
  PRIM1:PRIM2 = complex of PRIM2, PRIM1
  DNA Polymerase delta tetramer = complex of POLD2, POLD4, POLD3, POLD1
  Processive complex:Okazaki fragment complex = complex of Okazaki fragment, Processive complex
PMID: 8144677, 1974050, 9081985, 8104944, 1328683, 1671046
Follows, from another pathway: Formation of Processive Complex
Followed by: step 2

Reaction 2: Formation of the Flap Intermediate
When the polymerase delta:PCNA complex reaches a downstream Okazaki fragment, strand displacement synthesis occurs. The primer containing 5'-terminus of the downstream Okazaki fragment is folded into a single-stranded flap.
Equation: Processive complex:Okazaki fragment complex => Processive complex:Okazaki fragment:Flap
Compartment: nucleoplasm
Where:
  Processive complex:Okazaki fragment:Flap = complex of Flap, Processive complex:Okazaki fragment complex
PMID: 7711022, 11724925, 11473323
Followed by: Removal of the Flap Intermediate
Leads on, in another pathway, to: RPA binds to the Flap

Reaction 3: Joining of adjacent Okazaki fragments
Removal of the flap by FEN-1 leads to the generation of a nick between the 3'-end of the upstream Okazaki fragment and the 5'-end of the downstream Okazaki fragment. DNA ligase I then seals the nicks between adjacent processed Okazaki fragments to generate intact double-stranded DNA.
Equation: Okazaki fragment => ligated okazaki fragment
Compartment: nucleoplasm
Catalyst: LIG1, DNA ligase activity (EC 6.5.1)
PMID: 9081985, 8392066, 9759502, 10959839
Follows, from another pathway: Removal of remaining Flap

Members (sub-pathways included) (15): DNA2, FEN1, LIG1, PCNA, POLA1, POLA2, POLD1, POLD2, POLD3, POLD4, PRIM1, PRIM2, RPA1, RPA2, RPA3

These steps make up the pathway: Processive synthesis on the lagging strand
Reactome R-HSA-69183

Parent pathway: Lagging Strand Synthesis
Contains the pathways:
- Removal of the Flap Intermediate

The key event that allows the processive synthesis on the lagging strand, is polymerase switching from pol alpha to pol delta, as on the leading strand. However, the processive synthesis on the lagging strand proceeds very differently. DNA synthesis is discontinuous, and involves the formation of short fragments called the Okazaki fragments. During the synthesis of Okazaki fragments, the RNA primer is folded into a single-stranded flap, which is removed by endonucleases. This is followed by the ligation of adjacent Okazaki fragments.
PMID: 1671046